ICAM2
Organism: Homo sapiens
Protein name: Intercellular adhesion molecule 2

Receptors in cell-cell communication lists:
ITGAL (Integrin alpha-L): listed by CellTalkDB, ConnectomeDB2025, EMBRACE (via LIANA), LRdb, NicheNet v1, NicheNet v2, OmniPath ligrecextra, Ramilowski 2015, connectomeDB2020, iTALK; plasma membrane ligand; literature supported; stimulation; PMID 15023143, 11353828, 15728350
ITGB2 (Integrin beta-2): listed by CellTalkDB, ConnectomeDB2025, EMBRACE (via LIANA), LRdb, NicheNet v1, NicheNet v2, OmniPath ligrecextra, Ramilowski 2015, connectomeDB2020, iTALK; plasma membrane ligand; literature supported; stimulation; PMID 15023143, 9786897, 11353828, 15728350, 16189514
ITGAM (Integrin alpha-M): listed by CellTalkDB, ConnectomeDB2025, LRdb, NicheNet v1, NicheNet v2, OmniPath ligrecextra, Ramilowski 2015, connectomeDB2020, iTALK; plasma membrane ligand; literature supported; PMID 10352278
ITGAL+ITGB2: listed by Baccin 2019 (via LIANA), CellChatDB (via LIANA), CellChatDB v2, Cellinker (via LIANA), LIANA consensus, OmniPath ligrecextra; ICAM signalling; cell-cell contact; KEGG: hsa04514; PMID 15023143, 10427988
ITGAM+ITGB2: listed by CellChatDB (via LIANA), CellChatDB v2, Cellinker (via LIANA), LIANA consensus, OmniPath ligrecextra; ICAM signalling; cell-cell contact; KEGG: hsa04514; PMID 15023143, 10352278, 9786897
CD209 (CD209 antigen): listed by CellPhoneDB v5, ConnectomeDB2025; Adhesion by ICAM; ligand-receptor; PMID 11017109
ITGB2+ITGAL: listed by CellPhoneDB v5, ICELLNET v2; Adhesion by ICAM; ligand-receptor; Cell adhesion; PMID 10427988
CD44 (CD44 antigen): listed by NicheNet v1; predicted
NRP1 (Neuropilin-1): listed by NicheNet v1; predicted